Class: G protein-coupled receptor

Ligands:
1. Endogenous: histamine (agonist, full agonist; pKi 4.7-5.9; human; PMID 7925364, 12065734, 16394198, 12626648, 15206929)
2. Approved drug: vilazodone (agonist; pIC50 6.5; human; PMID 15341484)
3. Approved drug: (R)-cetirizine (antagonist, inverse agonist; pKi 8.5; human; PMID 15206929)
4. Approved drug: alimemazine (antagonist; pKi 9.1; bovine; PMID 2884340)
5. Approved drug: amitriptyline (antagonist; pKi 9.3; human; PMID 16782354)
6. Approved drug: aripiprazole (antagonist; pKi 7.5; human; PMID 12629531)
7. Approved drug: asenapine (antagonist; pKi 9.8; human; PMID 8935801)
8. Approved drug: astemizole (antagonist, selective; pKi 8.5; human; PMID 12747773)
9. Approved drug: azelastine (antagonist, selective; pKi 8.9; human; PMID 21381763)
10. Approved drug: bilastine (antagonist; pKi 7.2; human; PMID 16274260)
11. Approved drug: cetirizine (antagonist, inverse agonist; pKi 8.2; human; PMID 7925364)
12. Approved drug: chlorpheniramine (antagonist, selective; pKi 8.1; human; PMID 21381763)
13. Approved drug: chlorpromazine (antagonist; pKi 8.2; human; PMID 12629531)
14. Approved drug: chlorprothixene (antagonist; pKi 8.4; human; PMID 19091563)
15. Approved drug: clemastine (antagonist, selective; pKi 10.3; human)
16. Approved drug: clozapine (antagonist; pKi 8.8-9.6; human; PMID 8935801, 12629531, 12065734)
17. Approved drug: cyclizine (antagonist, selective; pKi 8.4; human)
18. Approved drug: cyproheptadine (antagonist; pKi 10.2; human; PMID 7925364)
19. Approved drug: desloratadine (antagonist, selective; pKi 9.0; human; PMID 15482930)
20. Approved drug: diphenhydramine (antagonist; pKi 7.9; human; PMID 12065734)
21. Approved drug: dosulepin (antagonist; pKi 8.4; human; PMID 10379421)
22. Approved drug: doxepin (antagonist; pKi 9.5-10.0; human; PMID 12065734)
23. Approved drug: epinastine (antagonist; pIC50 7.6; human; PMID 18446005)
24. Approved drug: fexofenadine (antagonist, selective; pKi 7.6; human; PMID 19660947)
25. Approved drug: fluphenazine (antagonist; pKi 7.7; human; PMID 12629531)
26. Approved drug: fluspirilene (antagonist; pKi 7.9; human; PMID 8935801)
27. Approved drug: haloperidol (antagonist; pKi 5.7-6.1; human; PMID 8935801, 12629531)
28. Approved drug: hydroxyzine (antagonist; pKi 8.7; human; PMID 11809864)
29. Approved drug: ketotifen (antagonist; pKi 8.6; human; PMID 21470866)
30. Approved drug: loratadine (antagonist, selective; pKi 7.4; human; PMID 15771458)
31. Approved drug: loxapine (antagonist; pKi 8.2; human; PMID 12629531)
32. Approved drug: mepyramine (antagonist, inverse agonist; pKi 8.7-9.0; human; PMID 12065734, 15206929)
33. Approved drug: mizolastine (antagonist; pIC50 7.3; guinea pig; PMID 7612054)
34. Approved drug: mizolastine (antagonist, selective; pKi 8.6; human; PMID 19553115)
35. Approved drug: molindone (antagonist; pKi 5.7; human; PMID 12629531)
36. Approved drug: olanzapine (antagonist; pKi 8.7-9.2; human; PMID 8935801, 12629531)
37. Approved drug: perphenazine (antagonist; pKi 8.1; human; PMID 12629531)
38. Approved drug: pimozide (antagonist; pKi 6.2; human; PMID 12629531)
39. Approved drug: pitolisant (antagonist; pKi 5.8; human; PMID 26084539)
40. Approved drug: promethazine (antagonist; pKi 9.6; human; PMID 16782354)
41. Approved drug: quetiapine (antagonist; pKi 8.0-8.7; human; PMID 8935801, 12629531)
42. Approved drug: risperidone (antagonist; pKi 7.6-7.8; human; PMID 8935801, 12629531)
43. Approved drug: rupatadine (antagonist, selective; pIC50 8.4; human; PMID 16220969)
44. Approved drug: rupatadine (antagonist; pKi 7.0; guinea pig; PMID 8996188)
45. Approved drug: sertindole (antagonist; pKi 6.9; human; PMID 8935801, 12629531)
46. Approved drug: terfenadine (antagonist, selective; pKi 7.4; human; PMID 19660947)
47. Approved drug: thioridazine (antagonist; pKi 7.7; human; PMID 12629531)
48. Approved drug: thiothixene (antagonist; pKi 8.4; human; PMID 12629531)
49. Approved drug: trifluoperazine (antagonist; pKi 7.2; human; PMID 12629531)
50. Approved drug: tripelennamine (antagonist; pKd 8.0; human; PMID 14667234)
51. Approved drug: tripelennamine (antagonist, selective; pIC50 7.4; human; PMID 14667234)
52. Approved drug: triprolidine (antagonist, selective; pKi 8.5-9.0; human; PMID 7925364, 12065734)
53. Approved drug: ziprasidone (antagonist; pKi 7.4-7.8; human; PMID 8935801, 12629531)
54. Approved drug: zotepine (antagonist; pKi 9.2; human; PMID 8935801)
55. 2-(2-thiazolyl)ethanamine (agonist, partial agonist; pKi 5.3; human; PMID 12626648)
56. 2-(3-bromophenyl)histamine (agonist, full agonist; pKi 5.7; human; PMID 12626648)
57. 2-(3-chlorophenyl)histamine (agonist, full agonist; pKi 5.7; human; PMID 12626648)
58. 2-(3-iodophenyl)histamine (agonist, full agonist; pKi 5.8; human; PMID 12626648)
59. 2-pyridylethylamine (agonist, full agonist; pKi 3.7; human; PMID 15206929)
60. ST-1006 (agonist; pKi 6.0; human; PMID 26084539)
61. UR-PG131A (agonist, full agonist; pKi 4.7; human; PMID 16394198)
62. UR-PG146 (agonist, full agonist; pKi 4.4; human; PMID 16394198)
63. UR-PG153 (agonist, full agonist; pKi 4.7; human; PMID 16394198)
64. UR-PG55B (agonist, full agonist; pKi 5.2; human; PMID 16394198)
65. dimethylhistaprodifen (agonist, full agonist; pKi 6.4; human; PMID 12626648)
66. histaprodifen (agonist, full agonist, selective; pKi 5.7; human; PMID 15947036)
67. methylhistaprodifen (agonist, full agonist, selective; pKi 6.4; human; PMID 12626648)
68. oxo-arpromidine (agonist, full agonist; pKi 4.5; human; PMID 16394198)
69. (±)-cis-H2-PAT (antagonist; pKi 8.1-8.2; human; PMID 12065734)
70. (±)-cis-H2-PAT (antagonist; pKi 7.8-7.9; human; PMID 12065734)
71. (±)-trans-H2-PAT (antagonist; pKi 8.4-8.6; human; PMID 12065734)
72. (+)-cis-H2-PAT (antagonist; pKi 6.9; human; PMID 12065734)
73. (+)-trans-H2-PAT (antagonist; pKi 7.4-7.5; human; PMID 12065734)
74. (+)-chlorpheniramine (antagonist; pKi 8.3-8.6; human; PMID 7925364, 12065734)
75. (-)-trans-H2-PAT (antagonist; pKi 8.6-8.8; human; PMID 12065734)
76. (-)-chlorpheniramine (antagonist; pKi 6.4-6.7; human; PMID 12065734)
77. (S)-cetirizine (antagonist, inverse agonist; pKi 6.7; human; PMID 15206929)
78. (S)-dimetindene (antagonist; pKi 7.2; human; PMID 12593665)
79. 9-OH-risperidone (antagonist; pKi 7.5; human; PMID 8935801)
80. A-317920 (antagonist; pKi 5.4; human; PMID 12606603, 15294456)
81. A-349821 (antagonist, inverse agonist; pKi 5.6; human; PMID 15294456)
82. ABT-239 (antagonist, inverse agonist; pKi 5.8; human; PMID 15608078)
83. AZD3778 (antagonist; pKi 7.5; human; PMID 23031591)
84. BU-E 47 (antagonist; pKi 6.6; human; PMID 12626648)
85. INCB-38579 (antagonist; pKi 5.0; human; PMID 26084539)
86. JNJ-39758979 (antagonist; pKi 6.0; human; PMID 26084539)
87. MK-0249 (antagonist; pKi 5.0; human; PMID 26084539)
88. [11C]doxepin (antagonist; pKd 9.0; human; PMID 15093820)
89. [11C]pyrilamine (antagonist, inverse agonist; human)
90. [3H]pyrilamine (antagonist, inverse agonist; pKd 8.4-9.1; human; PMID 8935801, 9794809, 7925364, 12626648)
91. arpromidine (antagonist; pKi 6.5; human; PMID 16394198, 12626648)
92. ciproxifan (antagonist; pKi 5.0; human; PMID 26084539)
93. clobenpropit (antagonist; pKi 5.6; human; PMID 12606603)
94. conessine (antagonist; pKi 5.0; human; PMID 26084539)
95. impromidine (antagonist; pKi 5.2; human; PMID 16394198)
96. pipamperone (antagonist; pKi 5.6; human; PMID 8935801)

Target: H1 receptor
Family: Histamine receptors
Genes: human HRH1; mouse Hrh1; rat Hrh1